Tropane alkaloid biosynthesis in Erythroxylum coca (Coca plant)

Class: Alkaloid biosynthesis

Member: Spermidine copper dependent amine oxidase 1, gene AOC1, UniProt A0A9E9KU97, EC 1.4.3.-
  a primary methyl amine + O2 + H2O = an aldehyde + H2O2 + NH4(+) [RHEA:16153] PMID:36442128
  Cofactors: Cu cation, Mn(2+), L-topaquinone residue
  Location: Peroxisome
  Function: Oxidoreductase involved in early steps of the biosynthesis of tropane (e.g. cocaine) alkaloids natural products, acting as toxic repellents against herbivorous predators and exhibiting antispasmodic, stimulant, anticholinergic and psychoactive effects in medical use (PubMed:36442128). Catalyzes the conversion of N-methylputrescine to 1-methylpyrrolinium, which subsequently undergoes a non-enzymatic Mannich-like condensation with 3-oxoglutarate to produce 4-(1-methylpyrrolidin-2-yl)-3-oxobutanoate, a precursor of various methylecgonone-derived alkaloids in Erythroxylaceae (PubMed:36442128).
  Evidence for the pathway: experimental (PMID:36442128)
Member: Spermidine copper dependent amine oxidase 2, gene AOC2, UniProt A0A9E9KUR1, EC 1.4.3.-
  a primary methyl amine + O2 + H2O = an aldehyde + H2O2 + NH4(+) [RHEA:16153] PMID:36442128
  Cofactors: Mn(2+), Cu cation, L-topaquinone residue
  Location: Peroxisome
  Evidence for the pathway: experimental (PMID:36442128)
Member: Cocaine synthase, gene CS, UniProt A0A059Q4T4, EC 2.3.1.334
  ecgonine methyl ester + benzoyl-CoA => cocaine + CoA [RHEA:81559] PMID:25406120
  ecgonine methyl ester + (E)-cinnamoyl-CoA => cinnamoylcocaine + CoA [RHEA:81563] PMID:25406120
  Function: Acyltransferase involved in the biosynthesis of tropane (e.g. cocaine) alkaloids natural products, acting as toxic repellents against herbivorous predators and exhibiting antispasmodic, stimulant, anticholinergic and psychoactive effects in medical use (PubMed:25406120). Catalyzes the formation of cocaine from ecgonine methyl ester (methylecgonine) with benzoyl-CoA as acyl donor in Erythroxylaceae, mainly in the upper leaf surfaces (abaxial surface) (PubMed:25406120). Also able to produce cinnamoylcocaine with cinnamoyl-CoA as acyl donor, mainly in the lower leaf surfaces (adaxial surface) (PubMed:25406120).
  Evidence for the pathway: experimental (PMID:25406120)
Member: Ecgonone synthase, gene CYP81AN15, UniProt A0A9E9NIU8, EC 1.14.14.194
  (S)-4-(1-methylpyrrolidin-2-yl)-3-oxobutanoate + reduced [NADPH--hemoprotein reductase] + O2 => (+)-ecgonone + oxidized [NADPH--hemoprotein reductase] + 2 H2O + H(+) [RHEA:85255] PMID:36442128
  Cofactors: heme
  Location: Membrane; Single-pass membrane protein. Endoplasmic reticulum
  Evidence for the pathway: experimental (PMID:36442128)
Member: S-adenosyl-methionine 4-1-methyl-2-pyrrolidinyl-3-oxobutanic acid methyltransferase, gene MPOBMT, UniProt A0A9E9KUV1, EC 2.1.1.403
  (+)-ecgonone + S-adenosyl-L-methionine => ecgonone methyl ester + S-adenosyl-L-homocysteine [RHEA:85367] PMID:36442128
  Function: Methyltransferase involved in the biosynthesis of tropane (e.g. cocaine) alkaloids natural products, acting as toxic repellents against herbivorous predators and exhibiting antispasmodic, stimulant, anticholinergic and psychoactive effects in medical use (PubMed:36442128). Catalyzes the formation of ecgonone methyl ester (methylecgonone) from (+)-ecgonone in Erythroxylaceae; methylecgonone is a precursor of cocaine (PubMed:36442128).
  Evidence for the pathway: experimental (PMID:36442128)
Member: 3-oxoglutaric acid synthase 1, gene OGAS1, UniProt A0A9E9KUU8, EC 2.3.1.333
  2 malonyl-CoA + H2O => 3-oxoglutarate + CO2 + 2 CoA [RHEA:85355] PMID:36442128
  Evidence for the pathway: experimental (PMID:36442128)
Member: 3-oxoglutaric acid synthase 2, gene OGAS2, UniProt A0A9E9KUW1, EC 2.3.1.333
  2 malonyl-CoA + H2O => 3-oxoglutarate + CO2 + 2 CoA [RHEA:85355] PMID:36442128
  Function: Non-canonical type III polyketide synthase involved in the biosynthesis of tropane (e.g. cocaine) alkaloids natural products, acting as toxic repellents against herbivorous predators and exhibiting antispasmodic, stimulant, anticholinergic and psychoactive effects in medical use (PubMed:36442128). Catalyzes the formation of 3-oxoglutarate from malonyl-CoA, which subsequently undergoes a non-enzymatic Mannich-like condensation with 1-methylpyrrolinium to produce 4-(1-methylpyrrolidin-2-yl)-3-oxobutanoate, a precursor of various methylecgonone-derived alkaloids in Erythroxylaceae (PubMed:36442128).
  Evidence for the pathway: experimental (PMID:36442128)
